Regulon: GabR regulon
Species: Acinetobacter baumannii AB0057
Database: RegPrecise 3
Biological process: Gamma-aminobutyrate utilization
Effector: Gamma-aminobutyric acid
Regulator family: GntR/MocR
Regulator locus tag: AB57_3729
Regulog: GabR - Moraxellaceae
Regulator type: Transcription factor
Size: 2 genes in 1 operons
Method: comparative genomics reconstruction; positions are relative to the first gene's start codon

Regulated operons:
Operon gabT-gabD
  Site: TTGGCTCT-(16)-GTGGCTCT-(5)-GTTGGCAT at -156 (score 14.1)
  gabT (AB57_3728): Gamma-aminobutyrate:alpha-ketoglutarate aminotransferase (EC 2.6.1.19)
  gabD (AB57_3727): Succinate-semialdehyde dehydrogenase [NADP+] (EC 1.2.1.16)
